Possible Homo sapiens genes, matched automatically to the figure's text: PDXP, MSD, ACE, THOP1, LINC00273, TOP1, TOP1MT, TOP3A, TOP3B, TOP2A, TOP2B, ERG, GRB2, GOLIM4, APPL1, ESR1, ERAL1, XYLT2, SOS1, SOS2, CASP3, ZHX2, ARAF, BRAF, RAF1, POTED, GATA4, FEZF2, AXIN1, AXIN2, RORC, MAP2K7, MAP2K1, MAP2K2, MAPK1, MAPK3, MAPK11, MAPK12, MAPK13, MAPK14, MAPK8, MAPK9, MAPK10, APC, PROC, PMAIP1, BAD, BBC3, BCL2L11, AIR, AIRN, MSX2, POMC, CRYGD, TP53, TP63, TP73, SMAD4, ADRB2, NR1H4, BFAR, MSH6, CDKN1A, TCEAL1, NSG1, H3P16, BAX, BAK1, POLK, TENT4A, POLL

Caption: Expanded Kyoto Encyclopedia of Genes and Genomes (KEGG) pathway representation of colorectal carcinoma showing the involvement of the 16 candidate biomarkers selected for this study in the pathogenesis of CRC. The cancer pathways that these 16 CBs are involved in include (A) ERK signaling; (B) PI3K signaling; (C) RAS signaling; (D) WNT signaling; (E) TGFB signaling; (F) Apoptotic signaling; (G) Transcription. Genes marked with yellow rectangles represent the 16 CBs identified in this scoping review.
Paper: Clinically Relevant Genes and Proteins Modulated by Tocotrienols in Human Colon Cancer Cell Lines: Systematic Scoping Review. Ali Qusay Khalid, et al. Nutrients. 2021 Nov;13(11):4056. PMC8625890, F8a
Pathway figure: Clinically Relevant Genes and Proteins Modulated by Tocotrienols in Human Colon Cancer Cell Lines: Systematic Scoping Review
